Causal activity model. Organism: Rattus norvegicus.

1. activity of Snap25 [mutant phenotype: PMID 20643776]
   is causally upstream of or within, positive effect (+) insulin secretion [mutant phenotype: PMID 20643776]

Gene products: Snap25

Model: Snap25 (RGD:3728)